semenogelase
EC 3.4.21.77
Class: Hydrolases > Acting on peptide bonds (peptidases) > Serine endopeptidases
Also called: prostate-specific antigen; alpha-seminoprotein; seminin; P-30 antigen; antigen (human clone HPSA-1 prostate-specific protein moiety reduced); gamma-seminoglycoprotein (human protein moiety reduced); gamma-SM; antigen PSA (human prostate-specific); human glandular kallikrein; antigen PSA (human clone 5P1 protein moiety reduced)

Reaction:
Preferential cleavage: -Tyr!

Comment:
A peptidase of family S1 (trypsin family) from seminal plasma. Slowly inhibited by alpha1-antichymotrypsin

Orthologs:
semenogelase (KLK3, PSA, K01351): human KLK3

History:
EC 3.4.21.77 created 1993

References:
Digby M et al. Human prostate specific antigen (PSA) gene: structure and linkage to the kallikrein-like gene, hGK-1. Nucleic Acids Res 17:2137 (1989) PMID:2467258
Christensson A et al. Enzymatic activity of prostate-specific antigen and its reactions with extracellular serine proteinase inhibitors. Eur J Biochem 194:755-63 (1990) PMID:1702714
